One subsystem of iYali, a genome-scale metabolic model of Yarrowia lipolytica: 3 reactions.

reaction | equation | compartment | EC | gene rule | PMID
diglyceride transport, cytoplasm-ER membrane | diglyceride [cytoplasm] <=> diglyceride [endoplasmic reticulum membrane] | several | - | - | -
1-phosphatidyl-1D-myo-inositol transport, cytoplasm-ER membrane | 1-phosphatidyl-1D-myo-inositol [cytoplasm] <=> 1-phosphatidyl-1D-myo-inositol [endoplasmic reticulum membrane] | several | - | - | -
linoleoyl-CoA transport, cytoplasm-ER membrane | linoleoyl-CoA [cytoplasm] <=> linoleoyl-CoA [endoplasmic reticulum membrane] | several | - | - | -

Subsystem: Transport, ER membrane